RPS6: pathway-derived functional interactions
Reactome functional interaction network. Organism: Homo sapiens.

RPS6 acts on [activation, same complex, shared input] BMS1, DCAF13, DDX47, DDX49, DDX52, DHX37, EMG1, FBL, IMP3, IMP4, KRR1, MPHOSPH10, NOC4L, NOP14, NOP56, NOP58, PDCD11, PWP2, RCL1, RRP9, SNU13, TBL3, UTP11, UTP14A, UTP20, UTP25, UTP3, UTP6, WDR3, WDR36, WDR46.
RPS6 acts on [catalysis, same complex, shared input] EEF1A1, EIF2S1, EIF2S2, EIF2S3.
RPS6 acts on and is acted on by [activation, same complex, shared input] NOL6, RRP36, RRP7A, UTP18.
RPS6 acts on and is acted on by [catalysis, same complex, same reaction, shared input] RPS11, RPS13, RPS15A, RPS16, RPS23, RPS24, RPS27, RPS28, RPS3A, RPS5, RPS8.
RPS6 acts on and is acted on by [catalysis, same complex, shared input] FAU, RPL10, RPL10A, RPL11, RPL12, RPL13, RPL13A, RPL14, RPL15, RPL17, RPL18, RPL18A, RPL19, RPL21, RPL22, RPL23, RPL23A, RPL24, RPL26, RPL27, RPL27A, RPL28, RPL29, RPL3, RPL30, RPL31, RPL32, RPL34, RPL35, RPL35A, RPL36, RPL36A, RPL37, RPL37A, RPL38, RPL39, RPL4, RPL41, RPL5, RPL6, RPL7, RPL7A, RPL8, RPL9, RPLP0, RPLP1, RPLP2, RPS10, RPS12, RPS14, RPS15, RPS17, RPS18, RPS19, RPS2, RPS20, RPS21, RPS25, RPS26, RPS27A, RPS29, RPS3, RPS4X, RPS4Y1, RPS7, RPS9, RPSA, UBA52.
RPS6 is acted on by [activation, catalysis] EXOSC10, EXOSC5, MTREX, RPS6KB1, XRN2.
RPS6 is acted on by [activation, same complex, shared input] CSNK1D, CSNK1E, HEATR1, NOL11, UTP15, UTP4, WDR43, WDR75.
RPS6 is acted on by [activation, shared input] EIF5.
RPS6 is acted on by [activation] BOP1, BUD23, DNAJC3, GRSF1, NCL, NOL12, RBM28, RPS6KA3, RRP1.
RPS6 is acted on by [catalysis, same complex, shared input] NOB1, SECISBP2.
RPS6 is acted on by [catalysis] C1D, EXOSC1, EXOSC2, EXOSC3, EXOSC4, EXOSC6, EXOSC7, EXOSC8, EXOSC9, KDM8, MPHOSPH6, SEC11A, SEC11C, SPCS1, SPCS2, SPCS3.
RPS6 is acted on by [expression control] MYC.
RPS6 is functionally linked, without direction, to [same complex, shared input] CASC3, DDOST, EEFSEC, EIF1AX, EIF3A, EIF3B, EIF3C, EIF3D, EIF3E, EIF3F, EIF3G, EIF3H, EIF3I, EIF3J, EIF3K, EIF3L, EIF3M, EIF4A1, EIF4A2, EIF4A3, EIF4B, EIF4E, EIF4G1, EIF4H, EIF5B, ETF1, FCF1, GSPT1, GSPT2, IMPACT, MAGOH, MAGOHB, NCBP1, NCBP2, PABPC1, PPP2CA, PPP2R1A, PPP2R2A, RBM8A, RNPS1, RPN1, RPN2, SEC61B, SEC61G, SMG1, SMG5, SMG6, SMG7, SMG8, SMG9, SRP14, SRP19, SRP54, SRP68, SRP72, SRP9, SRPRA, SRPRB, SSR1, SSR2, SSR3, SSR4, TRAM1, UPF1, UPF2, UPF3A, UPF3B.
RPS6 is functionally linked, without direction, to [same complex] BYSL, EIF2AK4, GCN1, LTV1, PNO1, RIOK1, RIOK2, RPP14, RPP21, RPP25, RPP30, RPP38, RPP40, TSR1.
RPS6 is functionally linked, without direction, to [same reaction] FTSJ3, NIP7, RPS27L.
RPS6 is functionally linked, without direction, to [shared input] DCP1A, EEF2, PNRC2, RIOK3.